Organism: Arabidopsis thaliana
Source: PlantGSEA

Genes (15):
- KIN1 (stress-responsive protein (KIN1) / stress-induced protein (KIN1))
- AT1G51090 (Heavy metal transport/detoxification superfamily protein)
- COR47 (cold-regulated 47)
- COR15A (cold-regulated 15a)
- AT2G23120 (Late embryogenesis abundant protein, group 6)
- FP6 (farnesylated protein 6)
- GolS3 (galactinol synthase 3)
- LTI30 (dehydrin family protein)
- COR15B (cold regulated 15b)
- ERD10 (Dehydrin family protein)
- LTI78 (low-temperature-responsive protein 78 (LTI78) / desiccation-responsive protein 29A (RD29A))
- LEA14 (Late embryogenesis abundant protein)
- AT1G16850 (uncharacterized protein)
- HVA22D (HVA22 homologue D)
- ERD7 (Senescence/dehydration-associated protein-like protein)

Gene set: LEE_COLD-ICE1-CBF3_CBF2_UP
Cold Up-regulated CBF3 and CBF2 Target Genes Whose Expression is Affected by ice1 (Table S 15 PubmedID:16214899)
Collection: Literature
